Relations of Homo sapiens TAOK2 in Comparative Toxicogenomics Database, through Pathway Commons
Gene-to-gene relations here were derived automatically, often by joining two papers through a shared chemical. They need not mean that one gene acts on the other.

TAOK2 has its expression controlled by INS [PMID 28628672].
TAOK2 is affected by 2-palmitoylglycerol [PMID 37199045]; 3-isobutyl-1-methyl-7H-xanthine [PMID 28628672]; 4,4'-sulfonyldiphenol [PMID 28628672]; Copper [PMID 30911355]; FR900359 [PMID 37730182]; Glyphosate [PMID 31295307]; N(alpha)-methyl-L-tryptophan [PMID 31054353]; acrolein [PMID 32699268]; aflatoxin B1 [PMID 27153756, 30157460]; alpha-pinene [PMID 32699268]; aristolochic acid A [PMID 33212167]; benzo[a]pyrene [PMID 27901495]; bisphenol F [PMID 28628672]; caffeine [PMID 35688186]; chelator [PMID 30911355]; clozapine [PMID 34122009]; dexamethasone [PMID 28628672]; doxorubicin [PMID 29803840]; indometacin [PMID 28628672]; leflunomide [PMID 28988120]; methotrexate [PMID 17400583]; naphthoquinone [PMID 23811387]; ozone [PMID 32699268]; paracetamol [PMID 22230336]; selenomethionine [PMID 17222674].
TAOK2 is affected by sertraline [PMID 24865413]; silicon dioxide [PMID 23806026]; sunitinib [PMID 31533062]; urethane [PMID 28818685]; valproic acid [PMID 29154799]; volatile organic compound [PMID 32699268].